A compound

## Properties
  Formula: C31H38N2O7
  Exact mass: 550.2679
  Mol weight: 550.6426

## Classification
  Lipids > FA  Fatty acyls > FA08 Fatty amides > FA0802 N-acyl amines

Name of this compound: Manumycin A
KEGG compound C12111
Also called: Manumycin

## Cross-references
  CAS: 52665-74-4
  PubChem: 14258
  ChEBI: 29623
  LIPIDMAPS: LMFA08020185
  NIKKAJI: J9.973B
